Endothelial metabolism and its links to cellular damage, function, and proliferation control
Understanding the Causes and Implications of Endothelial Metabolic Variation in Cardiovascular Disease through Genome-Scale Metabolic Modeling. Sarah McGarrity, et al. Front Cardiovasc Med. 2016;3:10. PMC4834436, F1

Endothelial metabolism and its links to cellular damage, function, and proliferation control. Metabolism, including glycolysis, pentose phosphate pathway, TCA cycle, fatty acid oxidation, and nitric oxide synthase are represented in red. Useful products of metabolism, NO, ATP, and Ca2+signaling are shown in green. Damaging side products of metabolism are shown in yellow.

Text mining of the figure suggests these Homo sapiens genes: ABL2, RERE, DECR1, LCT, ATP8A2
